Pathway figure: Thermodynamic strategies to correct the disease-causing stability defect in F508del-CFTR
Paper: Ligand binding to a remote site thermodynamically corrects the F508del mutation in the human cystic fibrosis transmembrane conductance regulator. Chi Wang, et al. J Biol Chem. 2018 Nov 16;293(46):17685-17704. PMC6240863, F1

Caption: Thermodynamic strategies to correct the disease-causing stability defect in F508del-CFTR. The structure of hCFTR is schematized at upper right. Its two nucleotide-binding domains, NBD1 (, ) (blue, PDB code 2BBO) and NBD2 (green, PDB code 3GD7) bind two molecules of Mg-ATP (yellow and orange) at their mutual interface (). Its two transmembrane domains, TMD1 (blue) and TMD2 (green), structurally interdigitate to form two composite binding sites (, ), one for NBD1 and the other for NBD2. Residue Phe-508 (red), which is deleted in F508del-hCFTR, is located on the surface of NBD1 that binds to the cognate binding site formed by TMD1/TMD2 (, , , , ). The regulatory or R region (magenta) is believed to be predominantly disordered but to have segments that reversibly bind to the other domains in hCFTR to modulate their behavior (, ). The folding pathway of human NBD1 (hNBD1) is schematized in the center and at the left, above a free-energy diagram. The native conformation of hNBD1, which is stabilized by binding to ATP and the TMDs of hCFTR, is in equilibrium with a low-energy “molten-globule” conformation (), which retains native-like secondary structure. Formation of this molten globule species is inhibited by a wide range of second-site mutations (, , ) that also suppress the trafficking defect (, , ) in F508del-hCFTR that is responsible for causing cystic fibrosis (). These observations support the hypothesis that the F508del mutation causes the disease by promoting formation of the highly aggregation-prone molten-globule intermediate. Thermodynamic theory suggests that chemical compounds that bind to F508del-hNBD1, either alone or at its interface with the TMDs of hCFTR, should pull the domain away from the molten-globule conformation (, ) and thereby offset the defect caused by the mutation (orange and green dotted lines in the free-energy diagram). This thermodynamic effect can be thought of as a form of “mass action.”
